4-O-methylhonokiol
Homo sapiens, Comparative Toxicogenomics Database, MeSH C542058

Interactions in context:
- 4-O-methylhonokiol inhibits the reaction [TGFB1 protein results in increased expression of ACTA2 mRNA] (PMID 28689299)
- [4-O-methylhonokiol co-treated with TGFB1 protein] results in increased expression of BAK1 mRNA (PMID 28689299)
- [4-O-methylhonokiol co-treated with TGFB1 protein] results in increased expression of BCL2 mRNA (PMID 28689299)
- 4-O-methylhonokiol binds to and results in increased activity of CNR2 protein (PMID 27194477)
- 4-O-methylhonokiol inhibits the reaction [TGFB1 protein results in increased expression of MCL1 mRNA] (PMID 28689299)
- [4-O-methylhonokiol co-treated with TGFB1 protein] results in decreased expression of PDGFRB mRNA (PMID 28689299)
- [4-O-methylhonokiol co-treated with TGFB1 protein] results in decreased expression of TIMP1 mRNA (PMID 28689299)
- 4-O-methylhonokiol inhibits the reaction [TGFB1 protein results in increased expression of TNC mRNA] (PMID 28689299)
- 4-O-methylhonokiol inhibits the reaction [TGFB1 protein results in increased expression of TNC protein] (PMID 28689299)

Effects on cell and tissue processes:
- 4-O-methylhonokiol results in decreased cellular metabolic process, in Hepatic Stellate Cells (PMID 28689299)
- [4-O-methylhonokiol binds to and results in increased activity of CNR2 protein] which results in increased desensitization of G protein-coupled receptor signaling pathway by arrestin, in CHO Cells (PMID 27194477)
